Organism: Homo sapiens
Source: DisGeNet, disease

Members (2):
- SIX6, SOX2

Category: Microphthalmia, Syndromic 3